Organism: Homo sapiens

Regulation collected from pathway and interaction resources:
1. AR (Androgen receptor) regulates transcription of [this gene product] [HTRIdb; PMID 20610535]

Intercellular roles and location: intracellular, transmembrane, transmembrane predicted

Target: MAN2A1
Identifier: Q16706
Protein name: Alpha-mannosidase 2